L-tryptophan biosynthesis in Bacillus licheniformis (strain ATCC 14580 / DSM 13 / JCM 2505 / CCUG 7422 / NBRC 12200 / NCIMB 9375 / NCTC 10341 / NRRL NRS-1264 / Gibson 46)

Class: Amino-acid biosynthesis

Sub-pathway: L-tryptophan from chorismate
Step 2 of 5: Anthranilate phosphoribosyltransferase, gene trpD (BLi02402), UniProt Q65I32, EC 2.4.2.18
  N-(5-phospho-beta-D-ribosyl)anthranilate + diphosphate = 5-phospho-alpha-D-ribose 1-diphosphate + anthranilate [RHEA:11768]
  Cofactors: Mg(2+)
  Evidence for the pathway: by sequence model
Step 3 of 5: N-(5'-phosphoribosyl)anthranilate isomerase, gene trpF (BLi02400), UniProt Q65I34, EC 5.3.1.24
  N-(5-phospho-beta-D-ribosyl)anthranilate = 1-(2-carboxyphenylamino)-1-deoxy-D-ribulose 5-phosphate [RHEA:21540]
  Evidence for the pathway: by sequence model
Step 4 of 5: Indole-3-glycerol phosphate synthase, gene trpC (BLi02401), UniProt Q65I33, EC 4.1.1.48
  1-(2-carboxyphenylamino)-1-deoxy-D-ribulose 5-phosphate + H(+) = (1S,2R)-1-C-(indol-3-yl)glycerol 3-phosphate + CO2 + H2O [RHEA:23476]
  Evidence for the pathway: by sequence model
Step 5 of 5: Tryptophan synthase alpha chain, gene trpA (BLi02398), UniProt Q65I36, EC 4.2.1.20
  (1S,2R)-1-C-(indol-3-yl)glycerol 3-phosphate + L-serine = D-glyceraldehyde 3-phosphate + L-tryptophan + H2O [RHEA:10532]
  Function: The alpha subunit is responsible for the aldol cleavage of indoleglycerol phosphate to indole and glyceraldehyde 3-phosphate.
  Evidence for the pathway: by sequence model
Step 5 of 5: Tryptophan synthase beta chain, gene trpB (BLi02399), UniProt Q65I35, EC 4.2.1.20
  (1S,2R)-1-C-(indol-3-yl)glycerol 3-phosphate + L-serine = D-glyceraldehyde 3-phosphate + L-tryptophan + H2O [RHEA:10532]
  Cofactors: pyridoxal 5'-phosphate
  Evidence for the pathway: by sequence model
